dre-miR-125b-5p
Danio rerio, miRTarBase

Content: experimentally tested microRNA to target interactions; genes are those of the organism named

Repressed targets with strong evidence (2):
- tp53 (tumor protein p53): Luciferase reporter assay, Western blot; In situ hybridization, Luciferase reporter assay, qRT-PCR, Western blot, Reporter assay;qRT-PCR;Other (site UGAAAUGUCAAAUACUCAGGGC); Luciferase reporter assay, qRT-PCR, Western blot (site UGAAAUGUCAAAUACUCAGGGC ); Luciferase reporter assay, Western blot, In situ hybridization, qRT-PCR, Reporter assay;qRT-PCR;Other, Other; PMID 20216554, 19293287, 21935352, 20006673
- ppp1cab (protein phosphatase 1, catalytic subunit, alpha isozyme b): Luciferase reporter assay, qRT-PCR, Western blot (site UCUUCAGACCAAGCCUCAGGGU); PMID 21935352
